azaspiracid-2
organism not stated, Comparative Toxicogenomics Database, MeSH C520447

Azaspiracid-2 results in decreased activity of protein:
- KCNH2 (PMID 23934164)
